Reactions recorded in ECMDB (Escherichia coli K-12 MG1655)

Reduced ferredoxin + NAD => oxidized ferredoxin + NADH (PMID 22102590)
Hydrocinnamic acid + NADH + Oxygen => cis-3-(Carboxy-ethyl)-3,5-cyclo-hexadiene-1,2-diol + NAD (R06782; PMID 22102590)
trans-Cinnamic acid + NADH + Oxygen => Trans-2,3-Dihydroxycinnamate + NAD (PMID 22102590)
3-Alpha,7-alpha,12-alpha-trihydroxy-5-beta-cholanate + NAD => 3-alpha,12-alpha-dihydroxy-7-oxo-5-beta-cholanate + NADH (PMID 22102590)
(S)-4-Amino-5-oxopentanoate + NADP + tRNA(Glu) => L-glutamyl-tRNA(Glu) + NADPH (PMID 22102590)
2 5-Aminolevulinic acid => Porphobilinogen + 2 Water (PMID 22102590)
2 Adenosine triphosphate + L-Glutamine + Water + Hydrogen carbonate => 2 ADP + Carbamoylphosphate + L-Glutamate + 2 Hydrogen ion + Phosphate (R00575; PMID 21988831)
L-Lactic acid + Ubiquinone-8 => Pyruvic acid + Ubiquinol-8 (PMID 21988831)
4 Porphobilinogen + Water => Hydroxymethylbilane + 4 Ammonia (R00084; PMID 22102590)
Hydroxymethylbilane => Uroporphyrinogen III + Water (PMID 22102590)
Coproporphyrinogen III + Oxygen + 2 Hydrogen ion => Protoporphyrinogen IX + 2 Carbon dioxide + 2 Water (PMID 22102590)
Protoporphyrinogen IX + 3 Menaquinone => Protoporphyrin IX + 3 Menaquinol 6 (R09489; PMID 22102590)
Heme + 2 Hydrogen ion => Protoporphyrin IX + Iron (PMID 22102590)
Coproporphyrinogen III + 2 S-adenosyl-L-methionine => Protoporphyrinogen IX + 2 Carbon dioxide + 2 L-Methionine + 2 5'-Deoxyadenosine (PMID 22102590)
Adenosine triphosphate + a protein => ADP + a phosphoprotein (PMID 22102590)
Phosphoribosyl-ATP + Pyrophosphate => Adenosine triphosphate + Phosphoribosyl pyrophosphate (PMID 22102590)
L-Lactic acid + Menaquinone 8 => Menaquinol 8 + Pyruvic acid (PMID 21988831)
Phosphoribosyl-ATP + Water => 1-(5-phosphoribosyl)-AMP + Pyrophosphate (PMID 22102590)
1-(5-phosphoribosyl)-AMP + Water => 1-(5-phosphoribosyl)-5-((5-phosphoribosylamino)methylideneamino)imidazole-4-carboxamide (PMID 22102590)
1-(5-phosphoribosyl)-5-((5-phosphoribosylamino)methylideneamino)imidazole-4-carboxamide => 5-((5-phospho-1-deoxyribulos-1-ylamino)methylideneamino)-1-(5-phosphoribosyl)imidazole-4-carboxamide (PMID 22102590)
5-((5-phospho-1-deoxyribulos-1-ylamino)methylideneamino)-1-(5-phosphoribosyl)imidazole-4-carboxamide + L-Glutamine => imidazole-glycerol phosphate + N5-Carboxyaminoimidazole ribonucleotide + L-Glutamate + Water (PMID 22102590)
Histidinol phosphate + Water => L-Histidinol + Inorganic phosphate (PMID 22102590)
Histidinol phosphate + Oxoglutaric acid => Imidazole acetol-phosphate + L-Glutamate (PMID 22102590)
L-Histidinol + Water + 2 NAD => L-Histidine + 2 NADH (PMID 22102590)
5-Hydroxyisourate + Water => 5-Hydroxy-2-oxo-4-ureido-2,5-dihydro-1H-imidazole-5-carboxylate (R06601; PMID 22102590)
Adenosine triphosphate + D-glycero-beta-D-manno-heptose 7-phosphate => ADP + D-glycero-beta-D-manno-heptose 1,7-bisphosphate (PMID 22102590)
Adenosine triphosphate + D-glycero-beta-D-manno-heptose 1-phosphate => Pyrophosphate + ADP-D-glycero-beta-D-manno-heptose (PMID 22102590)
2 Nitric oxide + 2 Oxygen + NAD(P)H => 2 Nitrate + NAD(P)(+) (PMID 22102590)
Deoxyuridine triphosphate + Water <=> dUMP + Hydrogen ion + Pyrophosphate (R02100; PMID 22102590, 21988831)
Adenosine triphosphate + 6-Hydroxymethyl dihydropterin => Adenosine monophosphate + 2-amino-4-hydroxy-6-hydroxymethyl-7,8-dihydropteridine diphosphate (PMID 22102590)
Inosinic acid + Pyrophosphate => Hypoxanthine + Phosphoribosyl pyrophosphate (PMID 22102590)
Isopentenyl pyrophosphate => Dimethylallylpyrophosphate (PMID 22102590)
L-Idonate + NAD(P)(+) => 5-Keto-D-gluconate + NAD(P)H (PMID 22102590)
Gluconic acid + NAD(P)(+) => 5-Keto-D-gluconate + NAD(P)H (PMID 22102590)
(R)-2,3-Dihydroxy-isovalerate + NADP => (S)-2-Acetolactate + NADPH (PMID 22102590)
(R) 2,3-Dihydroxy-3-methylvalerate + NADP => 2-Aceto-2-hydroxy-butyrate + NADPH (PMID 22102590)
2,3-Dihydroxyisovaleric acid => a-Ketoisovaleric acid + Water (PMID 22102590)
L-Leucine + Oxoglutaric acid => Ketoleucine + L-Glutamate (PMID 22102590)
L-Isoleucine + Oxoglutaric acid => (S)-3-methyl-2-oxopentanoate + L-Glutamate (PMID 22102590)
L-Valine + Oxoglutaric acid => a-Ketoisovaleric acid + L-Glutamate (PMID 22102590)
Inosinic acid + NAD + Water => Xanthylic acid + NADH (PMID 22102590)
Adenosine triphosphate + Inosine => ADP + Inosinic acid (PMID 22102590)
L-Cysteine + acceptor => L-Alanine + S-sulfanyl-acceptor (PMID 22102590)
L-Cysteine + Water => Hydrogen sulfide + Ammonium + Pyruvic acid (PMID 21988831)
Farnesyl pyrophosphate + 5 Isopentenyl pyrophosphate => 5 Pyrophosphate + Octaprenyl diphosphate (PMID 22102590)
Cytidine triphosphate + 2-C-methyl-D-erythritol 4-phosphate => Pyrophosphate + 4-(Cytidine 5'-diphospho)-2-C-methyl-D-erythritol (PMID 22102590)
Adenosine triphosphate + 4-(Cytidine 5'-diphospho)-2-C-methyl-D-erythritol => ADP + 2-Phospho-4-(cytidine 5'-diphospho)-2-C-methyl-D-erythritol (PMID 22102590)
2-Phospho-4-(cytidine 5'-diphospho)-2-C-methyl-D-erythritol => 2-C-Methyl-D-erythritol 2,4-cyclodiphosphate + Cytidine monophosphate (PMID 22102590)
1-Hydroxy-2-methyl-2-butenyl 4-diphosphate + Water + 2 oxidized ferredoxin => 2-C-Methyl-D-erythritol 2,4-cyclodiphosphate + 2 reduced ferredoxin (PMID 22102590)
Isopentenyl pyrophosphate + NAD(P)(+) + Water => 1-Hydroxy-2-methyl-2-butenyl 4-diphosphate + NAD(P)H (PMID 22102590)
Dimethylallylpyrophosphate + NAD(P)(+) + Water => 1-Hydroxy-2-methyl-2-butenyl 4-diphosphate + NAD(P)H (PMID 22102590)
Adenosine triphosphate + Fructose 1-phosphate => ADP + Fructose 1,6-bisphosphate (PMID 22102590)
Adenosine triphosphate + Fructose 6-phosphate => ADP + Fructose 1,6-bisphosphate (PMID 22102590)
Adenosine triphosphate + Adenosine monophosphate => 2 ADP (PMID 22102590)
Donor + Hydrogen peroxide => oxidized donor + 2 Water (PMID 22102590)
Acetyl-CoA + Glycine => CoA + L-2-Amino-3-oxobutanoic acid (PMID 22102590)
Adenosine triphosphate + 2-Keto-3-deoxy-D-gluconic acid => ADP + 2-Keto-3-deoxy-6-phosphogluconic acid (PMID 22102590)
Adenosine triphosphate + 1,2-diacylglycerol => ADP + 1,2-diacyl-sn-glycerol 3-phosphate (PMID 22102590)
Phosphoenolpyruvic acid + D-Arabinose 5-phosphate + Water => 3-Deoxy-D-manno-octulosonate 8-phosphate + Inorganic phosphate (PMID 22102590)
Ketoleucine + L-Glutamate => alpha-Ketoglutarate + L-Leucine (PMID 21988831)